Organism: Mus musculus
Source: PhosphoSitePlus regulatory sites

Modified sites with a known effect (5):
- Y100 phosphorylation: QMLQSDPySVPARDY | domain Vinculin | function: activity, induced; molecular association, regulation; protein conformation | process: cell motility, induced; cell growth, induced; cell adhesion, induced; cytoskeletal reorganization | PMID 26240176; 36207442
- S721 phosphorylation: DEAIDTKsLLDASEE | domain Vinculin | function: molecular association, regulation; protein conformation; activity, inhibited | process: apoptosis, induced | protein binding: CTNNB1 (disrupted); CTNNA1 (disrupted); CDH5 (disrupted) | PMID 36380599
- Y822 phosphorylation: KSFLDSGyRILGAVA | domain Vinculin | function: phosphorylation | process: apoptosis, altered; cell motility, altered | note: regulates ERK, PXN, and FAK phosphorylation | PMID 15138291
- S1033 phosphorylation: NAQNLMQsVKETVRE | domain Vinculin | process: cell adhesion, induced; cytoskeletal reorganization | note: stiffness and strain energy, activation of vinculin and force transmission in focal adhesions | PMID 24996180
- Y1065 phosphorylation: WVRKTPWyQ______ | domain Vinculin | function: activity, induced; molecular association, regulation; protein conformation | process: cell adhesion, induced; cell motility, altered; cytoskeletal reorganization | note: increases interaction with F-actin and talin | PMID 20006947; 26240176

Protein: Vcl (vinculin)
Protein type: Cell adhesion; Cytoskeletal; Motility/polarity/chemotaxis
UniProt: Q64727
